OR1K1 (olfactory receptor, family 1, subfamily K, member 1)
Signalling relations curated in SPIKE. Organism: Homo sapiens.

Member of: Olfactory receptors-F1 (family)